Subunit: PDHA1
Organism: Homo sapiens

Complexes listed under this subunit:
1. HT_DM_Cluster150: UQCR11, PDHA1, PDHA2, SLC6A1, SLC6A13, TMCO1 [Compleat; PMID 22036573]